# GJA10
Organism: Homo sapiens
Protein name: Gap junction alpha-10 protein

Receptors in cell-cell communication lists:
1. GJA10 (Gap junction alpha-10 protein): listed by NeuronChatDB; Gap junction protein